Transport; Inner Membrane in Escherichia coli CFT073
Subsystem of ic_1306, a genome-scale metabolic model of Escherichia coli CFT073. It holds 7 reactions and 1 gene.

- 3-hydroxycinnamic acid [periplasm] + H+ [periplasm] <=> 3-hydroxycinnamic acid [cytosol] + H+ [cytosol]. 3-hydroxycinnamic acid transport via proton symport, reversible (periplasm), no gene assigned. MetaNetX MNXR100570.
- Cyanate [periplasm] + H+ [periplasm] => Cyanate [cytosol] + H+ [cytosol]. Cyanate transport via proton symport (periplasm), no gene assigned. Rhea 29233, 29232; MetaNetX MNXR96962.
- H+ [periplasm] + S-Methyl-L-methionine [periplasm] => H+ [cytosol] + S-Methyl-L-methionine [cytosol]. S-methylmethionine permease (periplasm), no gene assigned. MetaNetX MNXR101658.
- 2(alpha-D-Mannosyl)-D-glycerate [periplasm] + Phosphoenolpyruvate [cytosol] => 2(alpha-D-Mannosyl-6-phosphate)-D-glycerate [cytosol] + Pyruvate [cytosol]. 2-O-alpha-mannosyl-D-glycerate transport via PEP:Pyr PTS (periplasm), no gene assigned. MetaNetX MNXR101394.
- H+ [periplasm] + Psicoselysine [periplasm] => H+ [cytosol] + Psicoselysine [cytosol]. Psicoselysine transport via proton symport (periplasm), no gene assigned. MetaNetX MNXR103227.
- 3-(3-hydroxy-phenyl)propionate [periplasm] + H+ [periplasm] <=> 3-(3-hydroxy-phenyl)propionate [cytosol] + H+ [cytosol]. 3-(3-hydroxyphenyl)propionate transport via proton symport, reversible (periplasm), no gene assigned. Rhea 28910, 28907; MetaNetX MNXR100696.
- H+ [cytosol] + Indole [cytosol] => H+ [periplasm] + Indole [periplasm]. Indole transport via proton symport, irreversible (periplasm), encoded by C_RS02670. Rhea 29228, 29227; MetaNetX MNXR100835.